Curated chemical-gene interactions, Comparative Toxicogenomics Database
Organism: Mus musculus

Interactions in context:
- the compound analog inhibits the reaction [Lipopolysaccharides results in increased expression of IL6 mRNA] (PMID 17666859)
- the compound analog inhibits the reaction [Lipopolysaccharides results in increased expression of IL6 protein] (PMID 17666859)

Effects on cell and tissue processes:
- the compound analog inhibits the reaction [Lipopolysaccharides results in increased prostaglandin biosynthetic process], in Macrophages, Cell Line, Tumor (PMID 17666859)

Compound: poncirin (MeSH C119641)
